Organism: Homo sapiens

Regulation collected from pathway and interaction resources:
AR (Androgen receptor) regulates transcription of [this gene product] [HTRIdb; PMID 20610535]

Intercellular roles and location: intracellular, transmembrane, transmembrane predicted

Target: LEMD1
Identifier: Q68G75
Protein name: LEM domain-containing protein 1